MNXR174853: ATP phosphohydrolase (disaccharide-importing)

Reaction: H(+) [side 1] + ADP [side 1] + neoagaropentaose [side 1] + phosphate [side 1] = ATP [side 1] + neoagaropentaose [side 2] + H2O [side 1]
Mass and charge balanced. Transport between compartments.
Compounds:
- H(+) (MNXM1; mnx:PROTON), H, charge 1, SMILES [H+]
- ADP (MNXM40333; chebi:456216), C10H12N5O10P2, charge -3, SMILES NC1=NC=NC2=C1N=CN2[C@@H]1O[C@H](COP(=O)([O-])OP(=O)([O-])[O-])[C@@H](O)[C@H]1O
- neoagaropentaose (MNXM64334; metacycM:CPD-13437), C30H46O23, charge 0, SMILES OC[C@H]1O[C@@H](O[C@H]2[C@H]3OC[C@@H]2O[C@@H](O[C@H]2[C@@H](O)[C@@H](CO)O[C@@H](O[C@H]4[C@H]5OC[C@@H]4O[C@@H](O)[C@H]5O)[C@@H]2O)[C@H]3O)[C@H](O)[C@@H](O[C@@H]2O[C@H]3CO[C@@H]([C@@H]2O)[C@@H]3O)[C@H]1O
- phosphate (MNXM9; chebi:43474), HO4P, charge -2, SMILES [H]OP(=O)([O-])[O-]
- ATP (MNXM3; chebi:30616), C10H12N5O13P3, charge -4, SMILES NC1=NC=NC2=C1N=CN2[C@@H]1O[C@H](COP(=O)([O-])OP(=O)([O-])OP(=O)([O-])[O-])[C@@H](O)[C@H]1O
- H2O (WATER; mnx:WATER), H2O, charge 0, SMILES [H]O[H]
EC numbers: 3.6.3.18 (Transferred entry: 7.5.2.2)

The same reaction in each source database:
- ModelSEED rxn18534 (ATP phosphohydrolase (disaccharide-importing); 3.6.3.18-RXN.ce.metaexp.CPD-13437_CPD-13437; oligosaccharide-transporting ATPase): H2O [inside] + ATP [inside] + neoagaropentaose [outside] = ADP [inside] + Phosphate [inside] + H+ [inside] + neoagaropentaose [inside]
